Pathway figure: TrmB is a global bifunctional regulator, which coordinates the expression of evolutionarily diverse metabolic enzyme genes
Paper: A single transcription factor regulates evolutionarily diverse but functionally linked metabolic pathways in response to nutrient availability. Amy K Schmid, et al. Mol Syst Biol. 2009;5:282-282. PMC2710871, F6

Caption: TrmB is a global bifunctional regulator, which coordinates the expression of evolutionarily diverse metabolic enzyme genes. Pathway diagram represents the reconstructed TrmB-specified metabolic network for H. salinarum (see and for reconstruction method). Numbered, colored boxes represent mRNA expression level for each enzyme-encoding gene in the ΔtrmB mutant in the absence of glucose. Numbers correspond to gene names listed to the right. Gene names shown in bold black type represent those whose encoded enzymes have been biochemically characterized in archaea (see also for details on enzyme functions). Gene names in bold red indicate those that are indicated by the literature to be unique to the archaeal domain (). Asterisks next to gene names denote a gene in the second or higher position in an operon directly controlled by TrmB. Red boxes represent those that are induced in the ΔtrmB knockout background in the absence of glucose; green, repressed; the intensity of the color corresponds to the extent of change (see legend). Boxes bounded by black lines are direct targets of TrmB (according to ChIP-chip data), and those bounded by blue lines represent targets for which a TrmB-binding motif was identified. Magenta dots indicate central metabolic intermediates. Dotted lines between glycerol and glyceraldehyde-3-phosphate represent putative alternative pathways for entry of glycerol into the trunk portion of glycolysis (). Not all 113 TrmB targets are listed in the figure for the sake of clarity. Explanations for abbreviations of metabolic intermediates are listed in . Purple and orange shaded areas represent examples of pathways with mixed evolutionary ancestry (see Results).
